Nitrobenzoates
Rattus norvegicus, Comparative Toxicogenomics Database, MeSH D009579

Interactions in context:
- UGT2B1 protein results in increased glucuronidation of Nitrobenzoates (PMID 8302279)
